Organism: Homo sapiens
Source: HGNC, mainclass

Members (4):
1. HDAC4, HDAC5, HDAC7, HDAC9

Category: Histone deacetylases, class IIA